Organism: Campylobacter jejuni subsp. doylei (strain ATCC BAA-1458 / RM4099 / 269.97)

Sub-pathway: D-glyceraldehyde 3-phosphate and beta-D-fructose 6-phosphate from D-ribose 5-phosphate and D-xylulose 5-phosphate (non-oxidative stage)
Step 2 of 3: Transaldolase, gene tal (JJD26997_1690), UniProt A7H591, EC 2.2.1.2
  D-sedoheptulose 7-phosphate + D-glyceraldehyde 3-phosphate = D-erythrose 4-phosphate + beta-D-fructose 6-phosphate [RHEA:17053]
  Location: Cytoplasm
  Function: Transaldolase involved in the non-oxidative phase in the pentose phosphate pathway. Catalyzes the reversible conversion of sedoheptulose-7-phosphate and D-glyceraldehyde 3-phosphate into erythrose-4-phosphate and beta-D-fructose 6-phosphate. Transaldolase is important for the balance of metabolites in the pentose-phosphate pathway.
  Evidence for the pathway: by sequence model

Pathway: pentose phosphate pathway (carbohydrate degradation) in Campylobacter jejuni subsp. doylei (strain ATCC BAA-1458 / RM4099 / 269.97).
